Relations of Homo sapiens GCNT3 in KEGG, through Pathway Commons
The pairs below are inferred automatically from reactions and complexes. Any citations are for those, not for the pair itself.

GCNT3 catalyses a step that follows the step catalysed by A4GALT; ABO; ALG13; ALG14; ALG5; B3GALNT1; B3GALT1; B3GALT2; B3GALT4; B3GALT5 [PMID 10212226, 35508452]; B3GALT6; B3GAT2; B3GLCT; B3GNT3; B3GNT5; B3GNT6; B4GALNT1; B4GALT1 [PMID 9915862, 12763019]; B4GALT2; B4GALT3; B4GALT4; B4GALT5; B4GALT6; B4GALT7; B4GAT1.
GCNT3 catalyses a step that follows the step catalysed by C1GALT1 [PMID 9915862, 10753916, 11677243]; CHPF2; CHSY1; CSGALNACT2; DPAGT1; DPM2; ENTPD3; EXT1; EXTL1; EXTL3; GALC; GALNT4; GBGT1; GCNT1; GCNT2; GCNT4; GLB1; GNE; GXYLT1; GYS2; LFNG; MGAT1; MGAT2; MGAT3; MGAT4B.
GCNT3 catalyses a step that follows the step catalysed by MGAT4C; MGAT5; MGAT5B; OGT; PFKP; PIGA; PIGC; PIGH; PIGP; PIGQ; PIGY; PLOD3; PNPT1; POGLUT1; POMGNT1; UCK1; UGCG; UGT1A1; UGT1A10; UGT1A3; UGT1A4; UGT1A5; UGT1A6; UGT1A7; UGT1A8.
GCNT3 catalyses a step that follows the step catalysed by UGT1A9; UGT2A1; UGT2A2; UGT2A3; UGT2B10; UGT2B11; UGT2B15; UGT2B17; UGT2B28; UGT2B4; UGT2B7; UGT8; XYLT1; XYLT2.
GCNT3 catalyses a step that precedes the step catalysed by A4GALT; ABO; AK3; ALG13; ALG14; ALG5; B3GALNT1; B3GALT4; B3GALT5; B3GLCT; B3GNT3; B3GNT5; B3GNT6; B4GALNT1; B4GALT3; B4GALT6; B4GAT1; C1GALT1; CHPF2; CHSY1; CSGALNACT2; DPAGT1; DPM2; ENTPD3; ENTPD5.
GCNT3 catalyses a step that precedes the step catalysed by EXT1; EXTL1; EXTL3; GALC; GALNT4; GBGT1; GCNT1; GCNT2; GCNT4; GLB1; GNE; GXYLT1; LFNG; MGAT1; MGAT2; MGAT3; MGAT4B; MGAT4C; MGAT5; MGAT5B; OGT; PFKP; PIGA; PIGC; PIGH.
GCNT3 catalyses a step that precedes the step catalysed by PIGP; PIGQ; PIGY; PLOD3; PNPT1; POGLUT1; POMGNT1; RRM1 [PMID 9915862, 16376858, 35508452]; UGCG; UGT1A1; UGT1A10; UGT1A3; UGT1A4; UGT1A5; UGT1A6; UGT1A7; UGT1A8; UGT1A9; UGT2A1; UGT2A2; UGT2A3; UGT2B10; UGT2B11; UGT2B15; UGT2B17.
GCNT3 catalyses a step that precedes the step catalysed by UGT2B28; UGT2B4; UGT2B7; UGT8.